MetaCyc pathway class: Methanol Oxidation

ModelSEED biochemistry holds 8 reactions in this class.

Broader classes: C1 Compound Utilization and Assimilation; Degradation/Utilization/Assimilation

Pathways whose reactions all fall in this class (6):
- methanol and methylamine oxidation to formaldehyde (3 reactions)
- methanol oxidation to formaldehyde I (1 reactions)
- methanol oxidation to formaldehyde II (1 reactions)
- methanol oxidation to formaldehyde III (2 reactions)
- methanol oxidation to formaldehyde IV (2 reactions)
- methylamine degradation I (2 reactions)